Regulation of cartilage development enabled by gdf11 Drer
Organism: Danio rerio
Type: Gene Ontology causal activity model

Activities:
1. activity of gdf11 [PMID 34113007]
   is causally upstream of or within cranial skeletal system development [PMID 34113007]

2. activity of gdf11 [PMID 34113007]
   is causally upstream of or within regulation of cartilage development [PMID 34113007]
Other statements:
- gdf11
- molecular_function
- regulation of cartilage development

Gene products: gdf11